Pathway figure: Targeting regulatory and/or effector T cells with ICOS agonistic or antagonistic antibodies
Paper: The rationale behind targeting the ICOS-ICOS ligand costimulatory pathway in cancer immunotherapy. Cinzia Solinas, et al. ESMO Open. 2020;5(1):e000544. PMC7003380, F2
Automatic matches of the figure's words to Homo sapiens gene names (unchecked): APC, ICOS, CD80, CD86

Caption: Targeting regulatory and/or effector T cells with ICOS agonistic or antagonistic antibodies. ICOS can be targeted by either agonist (in green) and antagonistic (in red) antibodies (Abs). ICOS agonists are usually administered in concomitance with anti-CTLA-4 or anti-PD-1 Abs, for their ability to synergistically inhibit the suppressive activity of regulatory T cells (Tregs) and to potentiate the antitumour activity of effector T cells (Teff), including CD4+ and CD8+ subpopulations. One main mechanism of action of ICOS antagonistic Abs is to inhibit Tregs by stimulating the antibody-dependent cell-mediated cytotoxicity (ADCC) mediated by natural killer (NK) cells. CTLA-4, cytotoxic T-lymphocyte Ag-4; PD-1, programmed cell death-1.
